The five generations of chimeric antigen receptors (CARs), varying in their intracellular/signalling domain
CAR T-Cell Immunotherapy in Neuroautoimmune Diseases: Focus on the Central Nervous System. Fotis Demetriou, et al. Biomedicines. 2026 Feb;14(2). PMC12937632, F4

Schematic of the five generations of chimeric antigen receptors (CARs), varying in their intracellular/signalling domain. The 1st generation includes only the CD3ζ signalling domain (homologous to the native T-cell receptor); the 2nd generation adds a single co-stimulatory motif (CM1); the 3rd generation incorporates two co-stimulatory motifs (CM1 and CM2); the 4th generation known as T-cells Redirected for Universal Cytokine-mediated Killing (TRUCKs) introduces an IL-12-expressing CM that activates Nuclear Factor of Activated T-cells (NFAT) which as the arrow shows translocates in the nucleus, binds its promoter and induces the expression of IL-12. The 5th generation includes an IL-2 receptor β-chain (IL-2Rβ) domain to activate the JAK-STAT pathway to further promote activation and survival [22,23,24,25,26,27,28,29,30]. “Created in BioRender. Demetriou, F. (2025) https://BioRender.com/jw8pks9” (accessed on 14 December 2025)

Automatic matches of the figure's words to Homo sapiens gene names (unchecked): GEN1, CD37, CD247, IL12A, IL12B, IL2, IL2RB, NFATC1, NFATC2, NFATC3, NFATC4, NFAT5, AMPD1, LMNA
